ZNF564: pathway-derived functional interactions
Reactome functional interaction network. Organism: Homo sapiens.

- ZNF564 is acted on by [expression control] FOS, NFYA, NFYB, PBX3, SP1.